Inhibition, Deiodinase 2 leads to Decreased, Triiodothyronine (T3) in tissues
Key event relationship 1199, AOP-Wiki
Upstream event: Inhibition, Deiodinase 2
Downstream event: Decreased, Triiodothyronine (T3) in tissues

Taxa (evidence): mammals (high), fish (high)

Part of:
- Type II iodothyronine deiodinase (DIO2) inhibition leading to altered amphibian metamorphosis (AOP 190)

Taxonomic applicability:
Taxonomic: According to the evaluation of the empirical taxonomic domain of applicability (tDOA) of an adverse outcome pathway network for thyroid hormone system disruption (THSD) by Haigis et al., 2023, the level of confidence for a linkage between DIO2 inhibition and reduced thyroid hormone (TH) levels was considered high for mammals and fish (Cavallin et al., 2017, Da Silva et al., 2019, Darras, 2021, Darras and Van Herck, 2012, Galton et al., 2007, 2009 , Haselman et al., 2022, Houbrechts et al., 2016a,b, 2019, Noyes et al., 2011, Olker et al., 2019, Rosene et al., 2010, Schneider et al., 2001, Stinckens et al., 2018, 2020, Walpita et al., 2010). This was supported by structural protein conservation analysis by Lalone et al., 2018 and Haigis et al., 2023. Structural protein conservation of mammalian, fish, amphibian, reptilian and avian DIO2 was found compared to the human (Homo sapiens) protein target using the U.S. Environmental Protection Agency’s Sequence Alignment to Predict Across Species Susceptibility (SeqAPASS v6.0; seqapass.epa.gov/seqapass/) tool, while acknowledging the potential existence of interspecies differences in conservation. No empirical evidence linking DIO2 inhibition to THSD was found for reptiles and birds.

References:
Cavallin, J. E., Ankley, G. T., Blackwell, B. R., Blanksma, C. A., Fay, K. A., Jensen, K. M., Kahl, M. D., Knapen, D., Kosian, P. A., Poole, S. T., et al. (2017). Impaired swim bladder inflation in early life stage fathead minnows exposed to a deiodinase inhibitor, iopanoic acid. Environ. Toxicol. Chem. 36, 2942–2952.
Da Silva, M. M., Goncalves, C. F. L., Miranda-Alves, L., Fortunato, R. S., Carvalho, D. P., and Ferreira, A. C. F. (2019). Inhibition of type 1 iodothyronine deiodinase by bisphenol A. Horm. Metab. Res. 51, 671–677.
Darras, V. M. (2021). Deiodinases: How nonmammalian research helped shape our present view. Endocrinology 162.
Darras, V. M., and Van Herck, S. L. J. (2012). Iodothyronine deiodinase structure and function: From ascidians to humans. J. Endocrinol. 215, 189–206.
Galton, V. A., Wood, E. T., St. Germain, E. A., Withrow, C. A., Aldrich, G., St. Germain, G. M., Clark, A. S., and St. Germain, D. L. (2007). Thyroid hormone homeostasis and action in the type 2 deiodinase-deficient rodent brain during development. Endocrinology 148, 3080–3088.
Galton, V. A., Schneider, M. J., Clark, A. S., and St. Germain, D. L. (2009). Life without thyroxine to 3,5,30-triiodothyronine conversion: Studies in mice devoid of the 50-deiodinases. Endocrinology 150, 2957–2963.
Haigis A-C., Vergauwen L., LaLone C.A., Villeneuve D.L., O'Brien J.M., Knapen D. (2023). Cross-species applicability of an adverse outcome pathway network for thyroid hormone system disruption. Toxicol Sci. 195, 1-27.
Haselman, J. T., Olker, J. H., Kosian, P. A., Korte, J. J., Denny, J. S., Tietge, J. E., Hornung, M. W., and Degitz, S. J. (2022). Characterization of the mechanistic linkages between iodothyronine deiodinase inhibition and impaired Thyroid-Mediated growth and development in Xenopus laevis sing iopanoic acid. Toxicol. Sci. 187, 139–149.
Houbrechts, A. M., Delarue, J., Gabri€els, I. J., Sourbron, J., and Darras, V. M. (2016a). Permanent deiodinase type 2 deficiency strongly perturbs zebrafish development, growth, and fertility. Endocrinology 157, 3668–3681.
Houbrechts, A. M., Vergauwen, L., Bagci, E., Van houcke, J., Heijlen, M., Kulemeka, B., Hyde, D. R., Knapen, D., and Darras, V. M. (2016b). Deiodinase knockdown affects zebrafish eye development at the level of gene expression, morphology and function. Mol. Cell. Endocrinol. 424, 81–93.
Houbrechts, A. M., Van houcke, J., and Darras, V. M. (2019). Disruption of deiodinase type 2 in zebrafish disturbs male and female reproduction. Journal of Endocrinology 241, 111–123.
Lalone, C. A., Villeneuve, D. L., Doering, J. A., Blackwell, B. R., Transue, T. R., Simmons, C. W., Swintek, J., Degitz, S. J., Williams, A. J., and Ankley, G. T. (2018). Evidence for cross species extrapolation of mammalian-based high-throughput screening assay results. Environ. Sci. Technol. 52, 13960–13971.
Noyes, P. D., Hinton, D. E., and Stapleton, H. M. (2011). Accumulation and debromination of decabromodiphenyl ether (BDE-209) in juvenile fathead minnows (Pimephales promelas) induces thyroid disruption and liver alterations. Toxicol. Sci. 122, 265–274.
Olker, J. H., Korte, J. J., Denny, J. S., Hartig, P. C., Cardon, M. C., Knutsen, C. N., Kent, P. M., Christensen, J. P., Degitz, S. J., and Hornung, M. W. (2019). Screening the ToxCast phase 1, phase 2, and e1k chemical libraries for inhibitors of iodothyronine deiodinases. Toxicol. Sci. 168, 430–442.
Rosene, M. L., Wittmann, G., Arrojo E Drigo, R., Singru, P. S., Lechan, R. M., and Bianco, A. C. (2010). Inhibition of the type 2 iodothyronine deiodinase underlies the elevated plasma TSH associated with amiodarone treatment. Endocrinology 151, 5961–5970.
Schneider, M. J., Fiering, S. N., Pallud, S. E., Parlow, A. F., St. Germain, D. L., and Galton, V. A. (2001). Targeted disruption of the type 2 selenodeiodinase gene (DIO2) results in a phenotype of pituitary resistance to T4. Mol. Endocrinol. 15, 2137–2148.
Stinckens, E., Vergauwen, L., Ankley, G. T., Blust, R., Darras, V. M., Villeneuve, D. L., Witters, H., Volz, D. C., and Knapen, D. (2018). An AOP-based alternative testing strategy to predict the impact of thyroid hormone disruption on swim bladder inflation in zebrafish. Aquat. Toxicol. 200, 1–12.
Stinckens, E., Vergauwen, L., Blackwell, B. R., Ankley, G. T., Villeneuve, D. L., and Knapen, D. (2020). Effect of thyroperoxidase and deiodinase inhibition on anterior swim bladder inflation in the zebrafish. Environ. Sci. Technol. 54, 6213–6223.
Walpita, C. N., Crawford, A. D., and Darras, V. M. (2010). Combined antisense knockdown of type 1 and type 2 iodothyronine deiodinases disrupts embryonic development in zebrafish (Danio rerio). Gen. Comp. Endocrinol. 166, 134–141.